# HIV reverse transcriptase inhibitor
KEGG drug group DG01656

Class:
Antiviral
DG03107  Anti-HIV agent

Members:
D00413  Zidovudine (JP19/USP/INN)  <JP/US>
D00296  Didanosine (JAN/USP/INN)
D00412  Zalcitabine (JAN/USP/INN)
D00445  Stavudine (USAN/INN); Sanilvudine (JAN)
D00353  Lamivudine (JAN/USP/INN)  <JP/US>
Abacavir
D07057  Abacavir (INN)
D00891  Abacavir sulfate (JAN/USP)  <JP/US>
D02734  Abacavir succinate (USAN)
Tenofovir
D06074  Tenofovir (USAN)
D01982  Tenofovir disoproxil fumarate (JAN/USAN)  <JP/US>
D10834  Tenofovir disoproxil phosphate
D11391  Tenofovir disoproxil maleate
D10428  Tenofovir alafenamide (USAN/INN)
D10605  Tenofovir alafenamide fumarate (JAN/USAN)  <JP/US>
D13304  Tenofovir alafenamide monofumarate (USAN)
D01199  Emtricitabine (JAN/USAN/INN)  <US>
D00435  Nevirapine (JAN/USP/INN)  <JP/US>
Delavirdine
D07782  Delavirdine (INN)
D00895  Delavirdine mesylate (USAN); Delavirdine mesilate (JAN)
D00896  Efavirenz (JAN/USP/INN)  <US>
D04112  Etravirine (JAN/USAN/INN)  <US>
Rilpivirine
D09720  Rilpivirine (JAN/USAN/INN)  <JP>
D09958  Rilpivirine hydrochloride (JAN/USAN)  <JP/US>
D10624  Doravirine (JAN/USAN/INN)  <JP/US>
D13018  Elsulfavirine (INN)
D11246  Dapivirine (USAN/INN)
D01055  Emivirine (USAN/INN)
D02890  Amdoxovir (USAN/INN)
D03981  Elvucitabine (USAN/INN)
D04786  Loviride (USAN/INN)
D06580  Dexelvucitabine (USAN/INN)
D03001  Atevirdine mesylate (USAN)
D03371  Capravirine (USAN/INN)
D09634  Lersivirine (USAN/INN)
D09906  Fosdevirine (USAN/INN)
D13189  Alimatravir (USAN)
